A biochemical reaction

Equation
ATP + N-Methylanthranilate + CoA <=> AMP + Diphosphate + N-Methylanthraniloyl-CoA

Compounds
* ATP (C00002, C10H16N5O13P3)
* CoA (C00010, C21H36N7O16P3S)
* Diphosphate (C00013, H4P2O7)
* AMP (C00020, C10H14N5O7P)
* N-Methylanthranilate (C03005, C8H9NO2)
* N-Methylanthraniloyl-CoA (C12092, C29H43N8O17P3S)

Substrate-product pairs
* CoA / N-Methylanthraniloyl-CoA (RC00004)
* N-Methylanthranilate / N-Methylanthraniloyl-CoA (RC00174)

Pathways
* Biosynthesis of various alkaloids (map00996)
* Biosynthesis of secondary metabolites (map01110)

Name of this reaction: N-methylanthranilate:CoA ligase (AMP-forming)
KEGG reaction R07416

Enzymes
* anthranilate---CoA ligase (EC 6.2.1.32)
